Ethinyl Estradiol
Ictalurus punctatus, Comparative Toxicogenomics Database, MeSH D004997

Ethinyl Estradiol binds to protein:
- ESR1, ESR2 (PMID 19913605)
- SHBG (PMID 15081833)

Interactions in context:
- Ethinyl Estradiol inhibits the reaction [Estradiol binds to ESR1 protein] (PMID 9439733)
